yW-72 (cpd36490) in ModelSEED biochemistry

formula C18H22N6O13P2R2, charge -2; SMILES *OP(=O)([O-])OC[C@H]1O[C@@H](n2cnc3c(=O)n4c(CC[C@H]([NH3+])C(=O)[O-])c(C)nc4n(C)c32)[C@H](O)[C@@H]1OP(=O)([O-])O*

Synonyms: 7-[(3S)-(3-amino-3-carboxypropyl)]-wyosine37 in tRNAPhe; yW-72 in tRNAPhe

MetaCyc yW-72

Formed in:
- S-Adenosyl-L-methionine + yW-86 <=> S-Adenosyl-homocysteine + H+ + yW-72 (rxn46873, EC 2.1.1.282)
Consumed in:
- O2 + 2-Oxoglutarate + yW-72 <=> CO2 + Succinate + OHyWstar-tRNA (rxn41274, EC 1.14.11.42)
- S-Adenosyl-L-methionine + yW-72 <=> S-Adenosyl-homocysteine + yW-58 (rxn43348, EC 2.1.1.290)